L-histidine biosynthesis in Staphylococcus aureus (strain USA300 / TCH1516)

Class: Amino-acid biosynthesis

Sub-pathway: L-histidine from 5-phospho-alpha-D-ribose 1-diphosphate
Step 1 of 9: ATP phosphoribosyltransferase, gene hisG (USA300HOU_2680), UniProt A8Z5H9, EC 2.4.2.17
  1-(5-phospho-beta-D-ribosyl)-ATP + diphosphate = 5-phospho-alpha-D-ribose 1-diphosphate + ATP [RHEA:18473]
  Location: Cytoplasm
  Function: Catalyzes the condensation of ATP and 5-phosphoribose 1-diphosphate to form N'-(5'-phosphoribosyl)-ATP (PR-ATP). Has a crucial role in the pathway because the rate of histidine biosynthesis seems to be controlled primarily by regulation of HisG enzymatic activity.
  Evidence for the pathway: by sequence model
Step 1 of 9: ATP phosphoribosyltransferase regulatory subunit, gene hisZ (USA300HOU_2681), UniProt A8Z5I0
  Location: Cytoplasm
  Function: Required for the first step of histidine biosynthesis. May allow the feedback regulation of ATP phosphoribosyltransferase activity by histidine.
  Evidence for the pathway: by sequence model
Step 4 of 9: 1-(5-phosphoribosyl)-5-[(5-phosphoribosylamino)methylideneamino] imidazole-4-carboxamide isomerase, gene hisA (USA300HOU_2675), UniProt A8Z5H4, EC 5.3.1.16
  1-(5-phospho-beta-D-ribosyl)-5-[(5-phospho-beta-D-ribosylamino)methylideneamino]imidazole-4-carboxamide = 5-[(5-phospho-1-deoxy-D-ribulos-1-ylimino)methylamino]-1-(5-phospho-beta-D-ribosyl)imidazole-4-carboxamide [RHEA:15469]
  Location: Cytoplasm
  Evidence for the pathway: by sequence model
Step 5 of 9: Imidazole glycerol phosphate synthase subunit HisF, gene hisF (USA300HOU_2674), UniProt A8Z5H3, EC 4.3.2.10
  5-[(5-phospho-1-deoxy-D-ribulos-1-ylimino)methylamino]-1-(5-phospho-beta-D-ribosyl)imidazole-4-carboxamide + L-glutamine = D-erythro-1-(imidazol-4-yl)glycerol 3-phosphate + 5-amino-1-(5-phospho-beta-D-ribosyl)imidazole-4-carboxamide + L-glutamate + H(+) [RHEA:24793]
  Location: Cytoplasm
  Evidence for the pathway: by sequence model
Step 6 of 9: Imidazoleglycerol-phosphate dehydratase, gene hisB (USA300HOU_2677), UniProt A8Z5H6, EC 4.2.1.19
  D-erythro-1-(imidazol-4-yl)glycerol 3-phosphate = 3-(imidazol-4-yl)-2-oxopropyl phosphate + H2O [RHEA:11040]
  Location: Cytoplasm
  Evidence for the pathway: by sequence model
Step 7 of 9: Histidinol-phosphate aminotransferase, gene hisC (USA300HOU_0747), UniProt A8YZZ5, EC 2.6.1.9
  L-histidinol phosphate + 2-oxoglutarate = 3-(imidazol-4-yl)-2-oxopropyl phosphate + L-glutamate [RHEA:23744]
  Cofactors: pyridoxal 5'-phosphate
  Evidence for the pathway: by sequence model
